Ortholog: tRNA 2-selenouridine synthase
KEGG ortholog K06917
Symbol: selU, mnmH
EC: 2.9.1.3

Functional classification
- KEGG Orthology (KO) > Brite Hierarchies > Protein families: genetic information processing > Transfer RNA biogenesis
- Enzymes > 2. Transferases > 2.9  Transferring selenium-containing groups > 2.9.1  Selenotransferases > 2.9.1.3  tRNA 2-selenouridine synthase
- Transfer RNA biogenesis > Prokaryotic type > tRNA modification factors > Other tRNA modification factors

Genes in model organisms
- Escherichia coli K-12 MG1655: selU
- Pseudomonas aeruginosa PAO1: PA1643

Cross-references
- COG: COG2603

References
- Wolfe MD et al. Functional diversity of the rhodanese homology domain: the Escherichia coli ybbB gene encodes a selenophosphate-dependent tRNA 2-selenouridine synthase. J Biol Chem 279:1801-9 (2004) PMID:14594807
- Su D et al. Selenomodification of tRNA in archaea requires a bipartite rhodanese enzyme. FEBS Lett 586:717-21 (2012) PMID:22293502
